Pabpn1 (MGI:MGI:1859158)
GO-CAM causal activity model. Organism: Mus musculus.

Annotated activities:
- Pabpn1 has identical protein binding [PMID 18495660]
- Pabpn1 acts causally upstream of or within regulation of mRNA 3'-end processing [PMID 10862355]
- Pabpn1 has poly(A) binding [PMID 10862355]